Pathway: protein ubiquitination
Organism: Cryptococcus deneoformans (strain B-3501A) (Cryptococcus neoformans var. neoformans serotype D)

Class: Protein modification

Member: E3 ubiquitin-protein ligase BRE1, gene BRE1 (CNBH2340), UniProt P0CQ63, EC 2.3.2.27
  S-ubiquitinyl-[E2 ubiquitin-conjugating enzyme]-L-cysteine + [acceptor protein]-L-lysine = [E2 ubiquitin-conjugating enzyme]-L-cysteine + N(6)-ubiquitinyl-[acceptor protein]-L-lysine.
  Location: Nucleus
  Function: E3 ubiquitin-protein ligase that mediates monoubiquitination of histone H2B to form H2BK123ub1. H2BK123ub1 gives a specific tag for epigenetic transcriptional activation and is also a prerequisite for H3K4me and H3K79me formation.
Member: Peptidyl-prolyl cis-trans isomerase-like 2, gene CYP8 (CNBJ3300), UniProt P0CP91, EC 2.3.2.27, 5.2.1.8
  [protein]-peptidylproline (omega=180) = [protein]-peptidylproline (omega=0) [RHEA:16237]
  S-ubiquitinyl-[E2 ubiquitin-conjugating enzyme]-L-cysteine + [acceptor protein]-L-lysine = [E2 ubiquitin-conjugating enzyme]-L-cysteine + N(6)-ubiquitinyl-[acceptor protein]-L-lysine.
  Location: Nucleus
  Function: May catalyze the cis-trans isomerization of proline imidic peptide bonds in oligopeptides thereby assisting the folding of proteins. May also function as a chaperone, playing a role in intracellular transport of proteins. May also have a protein ubiquitin ligase activity acting as an E3 ubiquitin protein ligase or as a ubiquitin-ubiquitin ligase promoting elongation of ubiquitin chains on proteins.
  Evidence for the pathway: by similarity
Member: DNA-dependent ATPase/E3 ubiquitin-protein ligase RAD5, gene RAD5 (CNBA2720), UniProt P0CQ67, EC 2.3.2.27, 3.6.4.-
  S-ubiquitinyl-[E2 ubiquitin-conjugating enzyme]-L-cysteine + [acceptor protein]-L-lysine = [E2 ubiquitin-conjugating enzyme]-L-cysteine + N(6)-ubiquitinyl-[acceptor protein]-L-lysine.
  ATP + H2O => ADP + phosphate + H(+) [RHEA:13065]
  Cofactors: Mg(2+), Mn(2+), Ca(2+)
  Location: Nucleus. Chromosome
  Function: Promotes two parallel branches of the DNA damage tolerance (DDT) pathway (also known as the post-replication repair (PRR) pathway) that bypass replication-blocking lesions without removing them; the translesion DNA synthesis (TLS) branch and the template-switching (TS) branch.
  Evidence for the pathway: by similarity
Member: Ubiquitin-conjugating enzyme E2 2, gene UBC2 (CNBA7840), UniProt P0CS17, EC 2.3.2.23
  S-ubiquitinyl-[E1 ubiquitin-activating enzyme]-L-cysteine + [E2 ubiquitin-conjugating enzyme]-L-cysteine = [E1 ubiquitin-activating enzyme]-L-cysteine + S-ubiquitinyl-[E2 ubiquitin-conjugating enzyme]-L-cysteine.
  Location: Cytoplasm. Nucleus
  Evidence for the pathway: by sequence model
